Drug group: Difloxacin
KEGG drug group DG01228

[Class]
* Antibacterial
* DG01550  Quinolone
* DG01549  Fluoroquinolone

[Members]
* D07828  Difloxacin (INN)
* D03810  Difloxacin hydrochloride (USAN)
